Data on one enzyme class from the literature (BRENDA) (part 3 of 7)
Reaction: ATP + tetrahydropteroyl-[gamma-Glu]n + L-glutamate = ADP + phosphate + tetrahydropteroyl-[gamma-Glu]n+1

Imeson, H.C.; Cossins, E.A. Higher plant folylpolyglutamate synthetase. I. Purification, stability and reaction requirements of the enzyme from pea seedlings (1991), J. Plant Physiol., 138, 476-482.
Organisms: Pisum sativum
Specific activity: 45.6 µmol/min/mg
Source tissue: cotyledon; leaf
Molecular weight: 68000 Da (gel filtration)
Stability: 50% glycerol stabilizes for several days at 4°C; stability decreases markedly with further purification

Imeson, H.C.; Cossins, E.A. Higher plant folylpolyglutamate synthetase. II. Some major catalytic properties of the enzyme from Pisum sativum (1991), J. Plant Physiol., 138, 483-488.
Organisms: Pisum sativum
Substrates and products: ATP + 5,6,7,8-tetrahydropteroyl-Glu + L-glutamate -> ADP + phosphate + 5,6,7,8-tetrahydropteroyl-Glu2; ATP + 5,6,7,8-tetrahydropteroyl-Glun + Glu -> ADP + phosphate + 5,6,7,8-tetrahydropteroyl-gamma-Glun+1 (n: 1)
KM: 0.0035 mM for 5,6,7,8-tetrahydropteroyl-Glu; 0.61 mM for L-Glu; 2.3 mM for ATP
Source tissue: cotyledon
pH optimum: 8.5
pH range: 7-10 (7.4: about 50% of maximal activity); 7-10 (7: about 20% of maximal activity, 10: about 50% of maximal activity)

Cossins, E.A.; Chan, P.Y. An endogenous inhibitor of folylpolyglutamate synthetase in Neurospora crassa (1988), Phytochemistry, 27, 3391-3399.
Organisms: Bos taurus, Escherichia coli, Pisum sativum, Neurospora crassa
Inhibitors (-): Endogenous inhibitor from Neurospora crassa (the inhibitor is present in either polyglutamate-deficient mutants and in wild type. This factor is non-dialyzable, thermolabile and inactivated by urea and trypsin treatment) [Bos taurus, Escherichia coli, Neurospora crassa, Pisum sativum]
Source tissue: cotyledon [Pisum sativum]; liver [Bos taurus]

Chan, P.Y.; Dale, P.L.; Cossins, E.A. Purification and properties of Neurospora folylpolyglutamate synthetase (1991), Phytochemistry, 30, 3525-3531.
Organisms: Neurospora crassa
Substrates and products: ATP + 5,10-methylene-5,6,7,8-tetrahydropteroyl-gamma-Glun + Glu -> ADP + phosphate + 5,10-methylene-5,6,7,8-tetrahydropteroyl-gamma-Glun+1 (n:1); ATP + 5,10-methylene-5,6,7,8-tetrahydropteroyl-Glu + L-glutamate -> ADP + phosphate + 5,10-methylene-5,6,7,8-tetrahydropteroyl-Glu2; ATP + 5,6,7,8-tetrahydropteroyl-Glun + Glu -> ADP + phosphate + 5,6,7,8-tetrahydropteroyl-gamma-Glun+1 (n: 1); ATP + 5-formyl-5,6,7,8-tetrahydropteroyl-gamma-Glun + Glu -> ADP + phosphate + 5-formyl-5,6,7,8-tetrahydropteroyl-gamma-Glu2; ATP + 5-methyl-5,6,7,8-tetrahydropteroyl-gamma-Glun + Glu -> ADP + phosphate + 5-methyl-5,6,7,8-tetrahydropteroyl-gamma-Glun+1 (n: 1)
KM: 0.027 mM for 5,10-methylene-5,6,7,8-tetrahydropteroyl-Glu; 0.286 mM for ATP
Molecular weight: 65000 Da
Storage: partially stabilized in presence of glycerol

McGuire, J.J.; Haile, W.H.; Bey, P.; Coward, J.K. DL-3,3-Difluoroglutamate: an enhancer of folylpolyglutamate elongation (1990), J. Biol. Chem., 265, 14073-14079.
Organisms: Rattus norvegicus
Substrates and products: ATP + methotrexate + 3,3-difluoroglutamate -> ADP + phosphate + methotrexyl-3,3-difluoroglutamate; ATP + methotrexate + Glu -> ADP + phosphate + methotrexyl-Glu
Activators (+): 3,3-difluoroglutamate (the incorporation of 3,3-difluoroglutamate promotes the further synthesis of polyglutamates)
KM: 0.41 mM for 3,3-difluoroglutamate (reaction with methotrexate + ATP); 0.74 mM for Glu (reaction with methotrexate + ATP)
Source tissue: liver

McGuire, J.J.; Hart, B.P.; Haile, W.H.; Rhee, M.S.; Galivan, J.; Coward, J.K. DL-beta,beta-Difluoroglutamic acid mediates position-dependent enhancement or termination of pteroylpoly(glutamate)synthesis catalyzed by folylpolyglutamate synthetase (1995), Arch. Biochem. Biophys., 321, 319-328.
Organisms: Homo sapiens, Rattus norvegicus
Substrates and products: ATP + 3,3-difluoromethotrexate + L-glutamate -> ? [Homo sapiens, Rattus norvegicus]; ATP + 3,5-difluoromethotrexate + Glu -> ADP + phosphate + 3,5-difluoromethotrexyl-Glu [Homo sapiens, Rattus norvegicus]; ATP + 3,5-difluoropteroyl-Glu + Glu -> ADP + phosphate + 3,5-difluoropteroyl-Glu2 [Homo sapiens, Rattus norvegicus]; ATP + 7,8-dihydropteroyl-Glun + Glu -> ADP + phosphate + 7,8-dihydropteroyl-Glun+1 (n: 1) [Homo sapiens, Rattus norvegicus]; ATP + aminopterin + Glu -> ADP + phosphate + aminopteryl-Glu [Homo sapiens, Rattus norvegicus]; ATP + methotrexate + 3,3-difluoroglutamate -> ADP + phosphate + methotrexyl-3,3-difluoroglutamate [Rattus norvegicus]; ATP + methotrexate + Glu -> ADP + phosphate + methotrexyl-Glu [Homo sapiens]; ATP + pteroyl-Glu + Glu -> ADP + phosphate + pteroylmonoglutamyl-Glu (n: 1, i.e. pteroylmonoglutamate, folic acid) [Homo sapiens, Rattus norvegicus]
Activators (+): 3,3-difluoroglutamate (i.e. beta,beta-difluoroglutamate??, , the effect on polyglutamylation is dependent on its position relative to the point of L-Glu ligation. When beta,beta-difluoroglutamate is the acceptor amino acid, i.e. point of attachment. Ligation of Glu is enhanced. When beta,beta-difluoroglutamate is one residue distal to the acceptor amino acid, further elongation is blocked) [Homo sapiens, Rattus norvegicus]
Inhibitors (-): 3,3-Difluoroglutamic acid (i.e. beta,beta-difluoroglutamate, , the effect on polyglutamylation is dependent on its position relative to the point of L-Glu ligation. When beta,beta-difluoroglutamate is the acceptor amino acid, i.e. point of attachment. Ligation of Glu is enhanced. When beta,beta-difluoroglutamate is one residue distal to the acceptor amino acid, further elongation is blocked) [Homo sapiens, Rattus norvegicus]
KM: 0.002 mM for 5,6,7,8-tetrahydropteroyl-Glu4 (7,8-dihydropteroyl-Glu) [Homo sapiens]; 0.0031 mM for 3,3-difluoromethotrexate [Rattus norvegicus]; 0.004 mM for aminopterin [Homo sapiens]; 0.0054 mM for 3,3-difluoromethotrexate [Homo sapiens]; 0.019 mM for methotrexate [Homo sapiens]; 0.025 mM for aminopterin (pteroyl-3,3-difluoroglutamate) [Homo sapiens]; 0.047 mM for methotrexate [Homo sapiens]; 0.132 mM for pteroyl-Glu [Homo sapiens]
Source tissue: CEM cell [Homo sapiens]; liver [Homo sapiens, Rattus norvegicus]

Qi, H.; Atkinson, I.; Xiao, S.; Choi, Y.J.; Tobimatsu, T.; Shane, B. Folylpoly-gamma-glutamate synthetase: generation of isozymes and the role in one carbon metabolism and antifolate cytotoxicity (1999), Adv. Enzyme Regul., 39, 263-273.
Organisms: Homo sapiens
Natural substrates and products: the enzyme catalyzes the MgATP-dependent addition of glutamate residues to the gamma-carboxyl of folates to generate folylpolyglutamates
Substrates and products: ATP + methotrexate-Glu + L-glutamate -> ADP + methotrexate-Glu2 + phosphate (CHO cells expressing the human enzyme accumulate more metabolized drug than CHO cells expressing equivalent levels of endogenous hamster enzyme. Cells expressing only the mitochondrial isozyme do not metabolize this substrate); mitochondrial enzyme activity is required for mitochondrial folate accumulation, and cells lacking this isozyme are auxotrophic for glycine. Overexpression of cytosolic enzyme does not complement the lack of mitochondrial activity
Localisation: cytosol (a single gene encodes both, mitochondrial and cytosolic isoforms of the enzyme); mitochondrion (a single gene encodes both, mitochondrial and cytosolic isoforms of the enzyme)
Cloning: expression in Escherichia coli FPGS deficient strain and in CHO AUXB1 cells

DeSouza, L.; Shen, Y.; Bognar, A.L. Disruption of cytoplasmic and mitochondrial folylpolyglutamate synthetase activity in Saccharomyces cerevisiae (2000), Arch. Biochem. Biophys., 376, 299-312.
Organisms: Saccharomyces cerevisiae
Substrates and products: met7 mutant strain is a methionine auxotroph and an adenine and thymidine auxotroph when grown in the presence of sulfanilamide. Met7 mutants have a petite phenotype, defective in mitochondrial respiration and unable to grow on glycerol or other nonfermentable substrates as a carbon/energy source. Disruption of met7 causes deficiencies in folate metabolism and loss of both cytoplasmic and mitochondrial enzyme activity. Met7 mutants are complemented by genes that express only cytoplasmic enzyme
Specific activity: 0.000001 µmol/min/mg (YK01 methionine auxotoph mutant, 5,10-methylene-tetrahydrofolate as a substrate); 0.0000015 µmol/min/mg (YK01 methionine auxotoph mutant, tetrahydrofolate as a substrate)
Localisation: cytosol; mitochondrion
Variants: generation of methionine auxotrophs mutants by disruption of met7 gene, which encodes the enzyme
Purification: differential centrifugation and ultracentrifugation on Nycodenz gradients, partial purification

Sheng, Y.; Cross, J.A.; Shen, Y.; Smith, C.A.; Bognar, A.L. Mutation of an essential glutamate residue in folylpolyglutamate synthetase and activation of the enzyme by pteroate binding (2002), Arch. Biochem. Biophys., 402, 94-103.
Organisms: Escherichia coli, Lacticaseibacillus casei
Natural substrates and products: the enzyme catalyzes the MgATP-dependent ligation of L-glutamate to tetrahydrofolate coenzymes or to antifolates at the gamma-carboxyl of the terminal glutamate to form polyglutamate derivatives [Escherichia coli, Lacticaseibacillus casei]
Substrates and products: ATP + 5,10-methylene-5,6,7,8-tetrahydrofolate-Glu2 + L-glutamate -> ADP + phosphate + 5,10-methylene-5,6,7,8-tetrahydrofolyl-Glu3 [Escherichia coli]; ATP + 5,10-methylene-tetrahydrofolate-Glu2 + L-glutamate -> ADP + phosphate + 5,10-methylene-tetrahydrofolyl-Glu3 [Lacticaseibacillus casei]; ATP + 5,6,7,8-tetrahydrofolate-Glu2 + L-glutamate -> ADP + phosphate + 5,6,7,8-tetrahydrofolyl-Glu3 [Escherichia coli]; ATP + dihydropteroic acid + L-glutamate -> ADP + dihydropteroyl-Glu (enhancement of ATP binding is observed in the presence of this substrate. The substrate causes a conformational change in the inactive fraction of the enzyme which allows it to bind ATP) [Escherichia coli]
Inhibitors (-): 5,6,7,8-tetrahydrofolyl-Glu2 (60% inhibition of ATP binding at 0.1 mM) [Escherichia coli]; Dihydropteroic acid (5% inhibition of ATP binding at 0.1 mM) [Escherichia coli]
KM: 0.07 mM for ATP (pH 9.75, temperature conditions not mentioned) [Escherichia coli]
Specific activity: 0.0003 µmol/min/mg (mutant E143A, pH 9.75) [Lacticaseibacillus casei]; 0.0005 µmol/min/mg (mutant E143Q, pH 9.75) [Lacticaseibacillus casei]; 0.00055 µmol/min/mg (mutant E143D, pH 9.75) [Lacticaseibacillus casei]; 0.2 µmol/min/mg (wild type enzyme, pH 9.75) [Escherichia coli, Lacticaseibacillus casei]
Variants: E143A (almost inactive) [Lacticaseibacillus casei]; E143D (almost inactive) [Lacticaseibacillus casei]; E143Q (almost inactive) [Lacticaseibacillus casei]; E146Q (completely inactive, no ATP binding is observed with this mutant) [Escherichia coli]
Crystal structure: microseeding, E143A mutant [Lacticaseibacillus casei]
Cloning: expression in Escherichia coli strain BL21 [Escherichia coli, Lacticaseibacillus casei]

McGuire, J.J.; Haile, W.H.; Valiaeva, N.; Bartley, D.; Guo, J.; Coward, J.K. Potent inhibition of human folylpolyglutamate synthetase by a phosphinic acid mimic of the tetrahedral reaction intermediate (2003), Biochem. Pharmacol., 65, 315-318.
Organisms: Homo sapiens
Natural substrates and products: the enzyme synthesizes folate and antifolate poly(gamma-glutamate) metabolites
Substrates and products: ATP + methotrexate-Glu + L-glutamate -> ADP + methotrexate-Glu2 + phosphate; ATP + methotrexate-phosphinate + L-glutamate -> ?; ATP + methotrexate-phosphonate + L-glutamate -> ?
Inhibitors (-): methotrexate-phosphinate (competitive inhibition, IC50 of 0.000008 mM, at fixed substrate and recombinant enzyme concentrations. The most potent FPGS inhibitor based on methotrexate heterocycle. CCRF-CEM R2 subline does not respond to inhibition by this compound at 0.001 mM); methotrexate-phosphonate (IC50 0.00012 mM, at fixed substrate and recombinant enzyme concentrations); no inhibition by methotrexate in the CCRF-CEM R2 cell subline
Ki: 0.0000031 mM for methotrexate-phosphinate (Kis value, with methrotrexate as variable substrate, for recombinant enzyme); 0.000056 mM for methotrexate-phosphinate (Kii value, with methotrexate as variable substrate, for recombinant enzyme)
IC50: 0.000008 mM for methotrexate-phosphinate (competitive inhibition, IC50 of 0.000008 mM, at fixed substrate and recombinant enzyme concentrations. The most potent FPGS inhibitor based on methotrexate heterocycle. CCRF-CEM R2 subline does not respond to inhibition by this compound at 0.001 mM); 0.00012 mM for methotrexate-phosphonate (IC50 0.00012 mM, at fixed substrate and recombinant enzyme concentrations)
Source tissue: CCRF-CEM cell (T-lymphoblastic leukemia line, wild type cell line and its methrotrexate transport-deficient subline R2)
Cloning: expression in Sf9 insect cells
Purification: ammonium sulfate fractionation and chromatography on BioGel A-0.5M, recombinant enzyme
Application: medicine (the enzyme inhibition can be useful for cancer chemotherapy)

Andreassi, J.L.2nd.; Moran, R.G. Mouse folylpoly-gamma-glutamate synthetase isoforms respond differently to feedback inhibition by folylpolyglutamate cofactors (2002), Biochemistry, 41, 226-235.
Organisms: Mus musculus
Natural substrates and products: ATP + tetrahydrofolate-Glu + L-glutamate -> ADP + phosphate + tetrahydrofolyl-Glu2; the enzyme metabolizes tetrahydrofolates to long chain polyglutamates within the cytosol or mitochondria of the cells as a mechanism to trap them within the cell
Substrates and products: ATP + (6R)-10-formyl-5,6,7,8-tetrahydropteroylglutamate + L-glutamate -> ADP + phosphate + (6R)-10-formyl-5,6,7,8-tetrahydropteroyl-Glu2; ATP + (6S)-5,6,7,8-tetrahydropteroylglutamate + L-glutamate -> ADP + phosphate + (6S)-5,6,7,8-tetrahydropteroyl-Glu2; ATP + (6S)-5-formyl-5,6,7,8-tetrahydropteroylglutamate + L-glutamate -> ADP + phosphate + (6S)-5-formyl-5,6,7,8-tetrahydropteroyl-Glu2 (poor substrate); ATP + (6S)-5-methyl-5,6,7,8-tetrahydropteroylglutamate + L-glutamate -> ADP + phosphate + (6S)-5-methyl-5,6,7,8-tetrahydropteroyl-Glu2 (poor substrate); ATP + (6S)-5-methyl-5,6,7,8-tetrahydropteroylglutamate + L-glutamate -> ADP + phosphate + (6S)-5-methyl-5,6,7,8-tetrahydropteroyldiglutamate; ATP + 5,10-dideazatetrahydrofolic acid + L-glutamate -> ADP + 5,10-dideazatetrahydrofolyl-L-Glu + phosphate; ATP + 5-methyl-5,6,7,8-tetrahydropteroylglutamate + L-glutamate -> ADP + phosphate + 5-methyl-5,6,7,8-tetrahydropteroyl-Glu2; ATP + aminopterin + L-glutamate -> ?; alterations in the amino terminal structure of the enzyme may influence its catalytic and/or substrate binding properties
Inhibitors (-): (6R)-10-formyl-5,6,7,8-tetrahydropteroylpentaglutamate; (6S)-5,10-methylene-5,6,7,8-tetrahydropteroylpentaglutamate; (6S)-5,6,7,8-tetrahydropteroylpentaglutamate; (6S)-5-formyl-5,6,7,8-tetrahydropteroylpentaglutamate; (6S)-5-methyl-5,6,7,8-tetrahydropteroylpentaglutamate
Ki: 0.0017 mM for (6S)-5,10-methylene-5,6,7,8-tetrahydropteroylpentaglutamate (Ki slope, L1210 isoform); 0.0023 mM for (6R)-10-formyl-5,6,7,8-tetrahydropteroylpentaglutamate (Ki slope, L1210 isoform); 0.0024 mM for (6R)-10-formyl-5,6,7,8-tetrahydropteroylpentaglutamate (Ki slope, liver isoform); 0.0037 mM for (6S)-5,6,7,8-tetrahydropteroylpentaglutamate (Ki slope, L1210 isoform); 0.0042 mM for (6R)-10-formyl-5,6,7,8-tetrahydropteroylpentaglutamate (Ki intercept, L1210 isoform); 0.0052 mM for (6R)-10-formyl-5,6,7,8-tetrahydropteroylpentaglutamate (Ki intercept, liver isoform); 0.0083 mM for (6S)-5,6,7,8-tetrahydropteroylpentaglutamate (Ki intercept, L1210 isoform); 0.0083 mM for (6S)-5,10-methylene-5,6,7,8-tetrahydropteroylpentaglutamate (Ki intercept, L1210 isoform); 0.02 mM for (6S)-5-methyl-5,6,7,8-tetrahydropteroylpentaglutamate (Ki slope, L1210 isoform); 0.021 mM for (6S)-5,6,7,8-tetrahydropteroylpentaglutamate (Ki slope, liver isoform); 0.022 mM for (6S)-5,10-methylene-5,6,7,8-tetrahydropteroylpentaglutamate (Ki slope, liver isoform); 0.043 mM for (6S)-5,10-methylene-5,6,7,8-tetrahydropteroylpentaglutamate (Ki intercept, liver isoform); 0.054 mM for (6S)-5,6,7,8-tetrahydropteroylpentaglutamate (Ki intercept, liver isoform); 0.055 mM for (6S)-5-methyl-5,6,7,8-tetrahydropteroylpentaglutamate (Ki slope, liver isoform); 0.066 mM for (6S)-5-formyl-5,6,7,8-tetrahydropteroylpentaglutamate (Ki slope, L1210 isoform); 0.084 mM for (6S)-5-formyl-5,6,7,8-tetrahydropteroylpentaglutamate (Ki slope, liver isoform)
KM: 0.0012 mM for 5,10-dideazatetrahydrofolic acid (pH 8.9, 37ºC, L1210 isoform); 0.0014 mM for (6S)-5,6,7,8-tetrahydropteroylglutamate (pH 8.9, 37ºC, L1210 isoform); 0.002 mM for (6R)-10-formyl-5,6,7,8-tetrahydropteroylglutamate (pH 8.9, 37ºC, L1210 isoform); 0.0029 mM for (6R)-10-formyl-5,6,7,8-tetrahydropteroylglutamate (pH 8.9, 37ºC, liver isoform); 0.0063 mM for (6S)-5,6,7,8-tetrahydropteroylglutamate (pH 8.9, 37ºC, liver isoform); 0.0076 mM for 5,10-dideazatetrahydrofolic acid (pH 8.9, 37ºC, liver isoform); 0.0154 mM for aminopterin (pH 8.9, 37ºC, L1210 isoform); 0.0177 mM for aminopterin (pH 8.9, 37ºC, liver isoform); 0.054 mM for (6S)-5-methyl-5,6,7,8-tetrahydropteroylglutamate (pH 8.9, 37ºC, L1210 isoform); 0.064 mM for (6S)-5-methyl-5,6,7,8-tetrahydropteroylglutamate (pH 8.9, 37ºC, liver isoform); 0.075 mM for (6S)-5-formyl-5,6,7,8-tetrahydropteroylglutamate (pH 8.9, 37ºC, L1210 isoform); 0.122 mM for (6S)-5-formyl-5,6,7,8-tetrahydropteroylglutamate (pH 8.9, 37ºC, liver isoform)
kcat: 0.01 s-1 for 5,10-dideazatetrahydrofolic acid (L1210 isoform); 0.073 s-1 for (6S)-5-formyl-5,6,7,8-tetrahydropteroylglutamate (L1210 isoform); 0.095 s-1 for (6R)-10-formyl-5,6,7,8-tetrahydropteroylglutamate (L1210 isoform); 0.11 s-1 for 5-methyl-5,6,7,8-tetrahydropteroylglutamate (L1210 isoform); 0.115 s-1 for (6S)-5-formyl-5,6,7,8-tetrahydropteroylglutamate (liver isoform); 0.116 s-1 for (6S)-5,6,7,8-tetrahydropteroylglutamate (L1210 isoform); 0.145 s-1 for 5,10-dideazatetrahydrofolic acid (liver isoform); 0.165 s-1 for aminopterin (L1210 isoform); 0.212 s-1 for (6R)-10-formyl-5,6,7,8-tetrahydropteroylglutamate (liver isoform); 0.215 s-1 for (6S)-5,6,7,8-tetrahydropteroylglutamate (liver isoform); 0.22 s-1 for aminopterin (liver isoform); 0.22 s-1 for 5-methyl-5,6,7,8-tetrahydropteroylglutamate (liver isoform)
Localisation: cytosol
Source tissue: L-1210 cell (leukemia line); liver; the isozymes from the two tissues differ by 18 amino acids at their amino terminus
Molecular weight: 60600 Da (L1210 isoform); 62000 Da (liver isoform)
Storage: -20ºC, buffered 50% glycerol, quite stable
Cloning: expression of the liver or L1210 isoforms in Sf9 insect cells
Purification: ammonium sulfate precipitation, gel filtration and ion-exchange chromatography

Sheng, Y.; Ip, H.; Liu, J.; Davidson, A.; Bognar, A.L. Binding of ATP as well as tetrahydrofolate induces conformational changes in Lactobacillus casei folylpolyglutamate synthetase in solution (2003), Biochemistry, 42, 1537-1543.
Organisms: Lacticaseibacillus casei
Natural substrates and products: ATP + tetrahydrofolate-Glu + L-glutamate -> ADP + phosphate + tetrahydrofolyl-Glu2; the enzyme metabolizes tetrahydrofolates to long chain polyglutamates within the cytosol or mitochondria of the cells as a mechanism to trap them within the cell
Substrates and products: ATP + (6RS)-5,6,7,8-tetrahydrofolic acid + L-glutamate -> ADP + phosphate + (6S)-5,6,7,8-tetrahydrofolyl-Glu (not as effective as 5,10-methylene-5,6,7,8-tetrahydrofolic acid); ATP + 5,10-methylene-5,6,7,8-tetrahydrofolic acid + L-glutamate -> ADP + phosphate + 5,10-methylene-5,6,7,8-tetrahydrofolyl-Glu
KM: 0.03 mM for 5,10-methylene-5,6,7,8-tetrahydrofolic acid (pH 9.75); 1 mM for (6RS)-5,6,7,8-tetrahydrofolic acid (pH 9.75); 3 mM for ATP (pH 9.75)
Specific activity: 0.16 µmol/min/mg (D345C mutant, pH 9.75); 0.176 µmol/min/mg (double mutant enzyme, pH 9.75); 0.18 µmol/min/mg (K172C mutant, pH 9.75); 0.2 µmol/min/mg (wild type, pH 9.75)
Variants: D345C (more than 85% of the wild type activity, with 5,10-methylene-5,6,7,8-tetrahydrofolic acid as substrate); K172C (more than 85% of the wild type activity, with 5,10-methylene-5,6,7,8-tetrahydrofolic acid as substrate)
Storage: -70ºC, 20% DMSO, stable

Rots, M.G.; Pieters, R.; Peters, G.J.; Noordhuis, P.; van Zantwijk, C.H.; Kaspers, G.J.; Hahlen, K.; Creutzig, U.; Veerman, A.J.; Jansen, G. Role of folylpolyglutamate synthetase and folylpolyglutamate hydrolase in methotrexate accumulation and polyglutamylation in childhood leukemia (1999), Blood, 93, 1677-1683.
Organisms: Homo sapiens
Substrates and products: ATP + methotrexate-Glu + L-glutamate -> ADP + methotrexate-Glu2 + phosphate (T-ALL and AML patients show inefficient polyglutamylation due to lower enzyme activity)
Specific activity: 0.00000001 µmol/min/mg (patients with acute myeloid leukemia, AML); 0.000000099 µmol/min/mg (patients with T-linage acute lymphoblastic leukemia, T-ALL); 0.000000244 µmol/min/mg (patients with c/preB-acute lymphoblastic leukemia, c/preB-ALL)
Source tissue: bone marrow; peripheral blood

Turner, F.B.; Andreassi 2nd, J.L.; Ferguson, J.; Titus, S.; Tse, A.; Taylor, S.M.; Moran, R.G. Tissue-specific expression of functional isoforms of mouse folypoly-gamma-glutamate synthetase: a basis for targeting folate antimetabolites (1999), Cancer Res., 59, 6074-6079.
Organisms: Mus musculus
Natural substrates and products: the enzyme catalyzes the formation of polyglutamates from folates and folate antimetabolites in mammalian cells
Substrates and products: ATP + 6-R 5,10-dideaza-5,6,7,8-tetrahydrofolate-Glu2 + L-glutamate -> ADP + phosphate + 5,10-methylene-5,6,7,8-tetrahydrofolyl-Glu3 (at similar rate as that seen with aminopterin as substrate, endogenous enzyme isolated from liver. More efficient than aminopterin, recombinant liver enzyme); ATP + 6-S 5,10-dideaza-5,6,7,8-tetrahydrofolate-Glu2 + L-glutamate -> ADP + phosphate + 5,10-methylene-5,6,7,8-tetrahydrofolyl-Glu3 (more efficient than aminopterin, recombinant liver enzyme); ATP + aminopterin + L-glutamate -> ? (more efficient than 6-S 5,10-dideaza-5,6,7,8-tetrahydrofolate-Glu2 and 6-R 5,10-dideaza-5,6,7,8-tetrahydrofolate-Glu2, recombinant enzyme from leukemic cells)
Localisation: cytosol; mitochondrion
Source tissue: L-1210 cell (tumor, leukemic cells); liver (there is a difference in the primary sequence of this isoform with respect to the leukemic cells isoform)
Cloning: expression in Sf9 insect cells
Purification: ammonium sulfate precipitation, Sephacryl S-100/HR and DEAE-Sephacel chromatography, recombinant enzymes

Liani, E.; Rothem, L.; Bunni, M.A.; Smith, C.A.; Jansen, G.; Assaraf, Y.G. Loss of folylpoly-gamma-glutamate synthetase activity is a dominant mechanism of resistance to polyglutamylation-dependent novel antifolates in multiple human leukemia sublines (2003), Int. J. Cancer, 103, 587-599.
Organisms: Homo sapiens, Mus musculus
Substrates and products: ATP + (2S)-2-(o-fluoro-p-(N-(2,7-dimethyl-4-oxo-3,4-dihydroquinazolin-6-yl)methyl)-N-(prop-2-ynyl-amino)benzamido)-4-(tetrazol-5-yl)butyric acid + L-glutamate -> ADP + (2S)-2-(o-fluoro-p-(N-(2,7-dimethyl-4-oxo-3,4-dihydroquinazolin-6-yl)methyl)-N-(prop-2-ynyl-amino)benzamido)-4-(tetrazol-5-yl)butanoyl-L-Glu + phosphate [Homo sapiens]; ATP + (2S)-2-(o-fluoro-p-(N-(2,7-dimethyl-4-oxo-3,4-dihydroquinazolin-6-yl)methyl)-N-(prop-2-ynyl-amino)benzamido)-4-(tetrazol-5-yl)butyric acid + L-glutamate -> ADP + (2S)-2-(o-fluoro-p-(N-(2,7-dimethyl-4-oxo-3,4-dihydroquinazolin-6-yl)methyl)-N-(prop-2-ynyl-amino)benzamido)-4-(tetrazol-5-yl)butanoyl-Glu + phosphate [Mus musculus]; ATP + (S)-2(5-(((1,2-dihydro-3-methyl-1-oxobenzo-(f)quinazolin-9-yl)methyl)-1-oxo-2-isoindolinyl))glutaric acid + L-glutamate -> ADP + (S)-2(5-(((1,2-dihydro-3-methyl-1-oxobenzo-(f)quinazolin-9-yl)methyl)-1-oxo-2-isoindolinyl))glutaryl-L-Glu + phosphate [Homo sapiens]; ATP + 5,10-dideaza-5,6,7,8-tetrahydrofolic acid + L-glutamate -> ADP + 5,10-dideaza-5,6,7,8-tetrahydrofolyl-L-Glu + phosphate (lometrexol) [Mus musculus, Homo sapiens]; ATP + methotrexate-Glu + L-glutamate -> ADP + methotrexate-Glu2 + phosphate [Mus musculus, Homo sapiens]; ATP + N-(4-(2(2-amino-3,4-dihydro-4-oxo-7H-pyrolo-(2,3-d)pyrimidine-5-yl)ethyl)-benzoyl)-L-glutamic acid + L-glutamate -> ADP + N-(4-(2(2-amino-3,4-dihydro-4-oxo-7H-pyrolo-(2,3-d)pyrimidine-5-yl)ethyl)-benzoyl)-L-Glu2 + phosphate [Homo sapiens]; ATP + N-(4-(2(2-amino-3,4-dihydro-4-oxo-7H-pyrolo-(2,3-d)pyrimidine-5-yl)ethyl)-benzoyl)-L-glutamic acid + L-glutamate -> ADP + N-(4-(2(2-amino-3,4-dihydro-4-oxo-7H-pyrolo-(2,3-d)pyrimidine-5-yl)ethyl)-benzoyl)-L-Glu2 + phosphate (pemetrexed) [Mus musculus]; ATP + N-(5-(N-(3,4-dihydro-2-methyl-4-oxoquinazolin-6-ylmethyl)-N-methylamino)-2-thenoyl)L-glutamic acid + L-glutamate -> ADP + N-(5-(N-(3,4-dihydro-2-methyl-4-oxoquinazolin-6-ylmethyl)-N-methylamino)-2-thenoyl)L-Glu2 + phosphate [Homo sapiens]; ATP + N-(5-(N-(3,4-dihydro-2-methyl-4-oxoquinazolin-6-ylmethyl)-N-methylamino)-2-thenoyl)L-glutamic acid + L-glutamate -> ADP + N-(5-(N-(3,4-dihydro-2-methyl-4-oxoquinazolin-6-ylmethyl)-N-methylamino)-2-thenoyl)L-Glu2 + phosphate (raltitrexed) [Mus musculus]; ATP + Nalpha-(4-amino-4-deoxypteroyl)-Ndelta-hemiphthaloyl-L-ornithine + L-glutamate -> ? [Homo sapiens]; depressed activity of the enzyme is the predominant mechanism of high level resistance to polyglutamylation-dependent antifolates [Mus musculus, Homo sapiens]
Inhibitors (-): (2S)-2-(o-fluoro-p-(N-(2,7-dimethyl-4-oxo-3,4-dihydroquinazolin-6-yl)methyl)-N-(prop-2-ynyl-amino)benzamido)-4-(tetrazol-5-yl)butyric acid (IC50 of 0.0000153 mM in the wild type cell line, IC50 of 0.000008 mM to 0.0016 mM in the antifolates-resistant sublines) [Homo sapiens]; (2S)-2-(o-fluoro-p-(N-(2,7-dimethyl-4-oxo-3,4-dihydroquinazolin-6-yl)methyl)-N-(prop-2-ynyl-amino)benzamido)-4-(tetrazol-5-yl)butyric acid (IC50 of 0.0000125 mM in the wild type cell line, IC50 of 0.0000635 mM in the MTA-13 cell line) [Mus musculus]; (S)-2(5-(((1,2-dihydro-3-methyl-1-oxobenzo-(f)quinazolin-9-yl)methyl)-1-oxo-2-isoindolinyl))-glutaric acid (IC50 of 0.0000009 mM in the wild type cell line, IC50 of 0.0000012 mM to 0.000539 mM in the antifolates-resistant sublines) [Homo sapiens]; 5,10-dideaza-5,6,7,8-tetrahydrofolic acid (IC50 of 0.0000277 mM in the wild type cell line, IC50 of 0.000143 mM to 0.0035 mM in the antifolates-resistant sublines) [Homo sapiens]; 5,10-dideaza-5,6,7,8-tetrahydrofolic acid (IC50 of 0.0000591 mM in the wild type cell line, IC50 of 0.000205 mM in the MTA-13 cell line) [Mus musculus]; methotrexate-Glu (IC50 of 0.0000014 mM in the wild type cell line, IC50 of 0.000001 mM to 0.00095 mM in the antifolates-resistant sublines) [Homo sapiens]; methotrexate-Glu (IC50 of 0.00002 mM in the wild type cell line, IC50 of 0.0000545 mM in the MTA-13 cell line) [Mus musculus]; N-(4-(2(2-amino-3,4-dihydro-4-oxo-7H-pyrolo-(2,3-d)pyrimidine-5-yl)ethyl)-benzoyl)-L-glutamic acid (IC50 of 0.0000136 mM in the wild type cell line, IC50 of 0.000116 mM in the MTA-13 cell line) [Mus musculus]; N-(5-(N-(3,4-dihydro-2-methyl-4-oxoquinazolin-6-ylmethyl)-N-methylamino)-2-thenoyl)L-glutamic acid (IC50 of 0.0000032 mM in the wild type cell line, IC50 of 0.00032 mM to 0.007168 mM in the antifolates-resistant sublines) [Homo sapiens]; N-(5-(N-(3,4-dihydro-2-methyl-4-oxoquinazolin-6-ylmethyl)-N-methylamino)-2-thenoyl)L-glutamic acid (IC50 of 0.0000033 mM in the wild type cell line, IC50 of 0.000028 mM in the MTA-13 cell line) [Mus musculus]; Nalpha-(4-amino-4-deoxypteroyl)-Ndelta-hemiphthaloyl-L-ornithine (IC50 of 0.000001 mM in the wild type cell line, IC50 of 0.000006 mM to 0.0017 mM in the antifolates-resistant sublines) [Homo sapiens]
IC50: 0.000001 mM for methotrexate-Glu (IC50 of 0.0000014 mM in the wild type cell line, IC50 of 0.000001 mM to 0.00095 mM in the antifolates-resistant sublines) [Homo sapiens]; 0.0000012 mM for (S)-2(5-(((1,2-dihydro-3-methyl-1-oxobenzo-(f)quinazolin-9-yl)methyl)-1-oxo-2-isoindolinyl))-glutaric acid (IC50 of 0.0000009 mM in the wild type cell line, IC50 of 0.0000012 mM to 0.000539 mM in the antifolates-resistant sublines) [Homo sapiens]; 0.000006 mM for Nalpha-(4-amino-4-deoxypteroyl)-Ndelta-hemiphthaloyl-L-ornithine (IC50 of 0.000001 mM in the wild type cell line, IC50 of 0.000006 mM to 0.0017 mM in the antifolates-resistant sublines) [Homo sapiens]; 0.000008 mM for (2S)-2-(o-fluoro-p-(N-(2,7-dimethyl-4-oxo-3,4-dihydroquinazolin-6-yl)methyl)-N-(prop-2-ynyl-amino)benzamido)-4-(tetrazol-5-yl)butyric acid (IC50 of 0.0000153 mM in the wild type cell line, IC50 of 0.000008 mM to 0.0016 mM in the antifolates-resistant sublines) [Homo sapiens]; 0.000028-13 mM for N-(5-(N-(3,4-dihydro-2-methyl-4-oxoquinazolin-6-ylmethyl)-N-methylamino)-2-thenoyl)L-glutamic acid (IC50 of 0.0000033 mM in the wild type cell line, IC50 of 0.000028 mM in the MTA-13 cell line) [Mus musculus]; 0.0000545-13 mM for methotrexate-Glu (IC50 of 0.00002 mM in the wild type cell line, IC50 of 0.0000545 mM in the MTA-13 cell line) [Mus musculus]; 0.0000635-13 mM for (2S)-2-(o-fluoro-p-(N-(2,7-dimethyl-4-oxo-3,4-dihydroquinazolin-6-yl)methyl)-N-(prop-2-ynyl-amino)benzamido)-4-(tetrazol-5-yl)butyric acid (IC50 of 0.0000125 mM in the wild type cell line, IC50 of 0.0000635 mM in the MTA-13 cell line) [Mus musculus]; 0.000116-13 mM for N-(4-(2(2-amino-3,4-dihydro-4-oxo-7H-pyrolo-(2,3-d)pyrimidine-5-yl)ethyl)-benzoyl)-L-glutamic acid (IC50 of 0.0000136 mM in the wild type cell line, IC50 of 0.000116 mM in the MTA-13 cell line) [Mus musculus]; 0.000143 mM for 5,10-dideaza-5,6,7,8-tetrahydrofolic acid (IC50 of 0.0000277 mM in the wild type cell line, IC50 of 0.000143 mM to 0.0035 mM in the antifolates-resistant sublines) [Homo sapiens]; 0.000205-13 mM for 5,10-dideaza-5,6,7,8-tetrahydrofolic acid (IC50 of 0.0000591 mM in the wild type cell line, IC50 of 0.000205 mM in the MTA-13 cell line) [Mus musculus]; 0.00032 mM for N-(5-(N-(3,4-dihydro-2-methyl-4-oxoquinazolin-6-ylmethyl)-N-methylamino)-2-thenoyl)L-glutamic acid (IC50 of 0.0000032 mM in the wild type cell line, IC50 of 0.00032 mM to 0.007168 mM in the antifolates-resistant sublines) [Homo sapiens]
KM: 0.063 mM for methotrexate-Glu (pH 8.5, 37ºC, wild type cell line) [Homo sapiens]; 0.074 mM for methotrexate-Glu (pH 8.5, 37ºC, MTXR5 cell subline) [Homo sapiens]; 1 mM for L-glutamate (pH 8.5, 37ºC, wild type cell line) [Homo sapiens]; 2-3 mM for L-glutamate (pH 8.5, 37ºC, MTXR5 cell subline) [Homo sapiens]
Specific activity: the specific activity of the extract derived from MTXR5 cell subline is 7.1fold lower than that obtained with the wild type cell line [Homo sapiens]
Source tissue: CCRF-CEM cell (leukemia line, wild type line and various antifolate-resistant sublines) [Homo sapiens]; L-1210 cell (leukemia line, wild type cell line and pemetrexed-resistant MTA-13 cell line) [Mus musculus]
Variants: C346F (MTXR5 antifolates-resistant cell subline) [Homo sapiens]
Purification: crude total cell extracts are obtained by sonication followed by centrifugation [Homo sapiens]

Sanghani, S.P.; Sanghani, P.C.; Moran, R.G. Identification of three key active site residues in the C-terminal domain of human recombinant folylpoly-gamma-glutamate synthetase by site-directed mutagenesis (1999), J. Biol. Chem., 274, 27018-27027.
Organisms: Homo sapiens
Substrates and products: ATP + aminopterin + L-glutamate -> ?
Inhibitors (-): iodoacetamide (2 mM, 30 to 85% loss of activity in 5 min, depending on the enzyme concentration)
KM: 0.0046 mM for ATP (pH 8.9, 37ÂșC, HPLC assay, R377A mutant); 0.0059 mM for aminopterin (pH 8.9, 37ÂșC, HPLC assay, R377A mutant); 0.0065 mM for aminopterin (pH 8.9, 37ÂșC, HPLC assay, H338A mutant); 0.009 mM for aminopterin (pH 8.9, 37ÂșC, charcoal assay, wild type recombinant enzyme); 0.011 mM for aminopterin (pH 8.9, 37ÂșC, charcoal assay, K384A mutant); 0.013 mM for aminopterin (pH 8.9, 37ÂșC, charcoal assay, C346A mutant); 0.016 mM for ATP (pH 8.9, 37ÂșC, HPLC assay, H338A mutant); 0.017 mM for aminopterin (pH 8.9, 37ÂșC, charcoal assay, D378A mutant); 0.028 mM for ATP (pH 8.9, 37ÂșC, charcoal assay, D376A mutant); 0.031 mM for aminopterin (pH 8.9, 37ÂșC, charcoal assay, D376A mutant); 0.04 mM for ATP (pH 8.9, 37ÂșC, charcoal assay, C346A mutant); 0.045 mM for ATP (pH 8.9, 37ÂșC, charcoal assay, K384A mutant); 0.046 mM for ATP (pH 8.9, 37ÂșC, charcoal assay, wild type recombinant enzyme); 0.06 mM for ATP (pH 8.9, 37ÂșC, charcoal assay, D378A mutant); 0.18 mM for aminopterin (pH 8.9, 37ÂșC, HPLC assay, D335A mutant); 0.235 mM for glutamic acid (pH 8.9, 37ÂșC, charcoal assay, wild type recombinant enzyme); 0.267 mM for ATP (pH 8.9, 37ÂșC, HPLC assay, D335A mutant); 0.43 mM for L-Glutamic acid (pH 8.9, 37ÂșC, charcoal assay, K384A mutant); 0.52 mM for L-Glutamic acid (pH 8.9, 37ÂșC, charcoal assay, C346A mutant); 0.83 mM for L-Glutamic acid (pH 8.9, 37ÂșC, charcoal assay, D378A mutant); 2.9 mM for L-Glutamic acid (pH 8.9, 37ÂșC, charcoal assay, D376A mutant); 91 mM for L-Glutamic acid (pH 8.9, 37ÂșC, HPLC assay, D335A mutant); 140 mM for L-Glutamic acid (pH 8.9, 37ÂșC, HPLC assay, H338A mutant); 350 mM for L-Glutamic acid (pH 8.9, 37ÂșC, HPLC assay, R377A mutant)
Variants: C346A (activity comparable with that of wild type enzyme); D335A (with no significant activity); D376A (only slightly lower activity than the wild type enzyme); D378A (only slightly lower activity than the wild type enzyme); H338A (only 0.3% activity of the wild type enzyme); K384A (only slightly lower activity than the wild type enzyme); R377A (with no significant activity)
Storage: -25ÂșC, 50% glycerol, stable
Cloning: expression of wild type and mutant enzymes in Sf9 insect cells
Purification: ammonium sulfate fractionation, chromatography on Sephacryl S-100 and DEAE-Sephacel columns

Enzyme: EC 6.3.2.17: tetrahydrofolate synthase.
Cossins 1988, Protein: wild type and met-9 mutant [Neurospora crassa]
Qi 1999, Protein: human
McGuire 2003, Protein: human
Andreassi 2002, Protein: mouse
Rots 1999, Protein: human, children
Turner 1999, Protein: mouse
Liani 2003, Protein: human [Homo sapiens]; mouse [Mus musculus]
Sanghani 1999, Protein: human